aclacinomycin-A oxidase
Rhea reaction RHEA:37791

Enzyme classification: EC 1.3.3.14, aclacinomycin-A oxidase
Equation: aclacinomycin A + O2 = aclacinomycin Y + H2O2
Participants:
- aclacinomycin A [aclacinomycin A zwitterion]: CHEBI:77980; formula C42H53NO15, charge 0; SMILES CC[C@@]1(O)C[C@H](O[C@H]2C[C@H]([NH+](C)C)[C@H](O[C@H]3C[C@H](O)[C@H](O[C@H]4CCC(=O)[C@H](C)O4)[C@H](C)O3)[C@H](C)O2)c2c(cc3c(c2[O-])C(=O)c2c(O)cccc2C3=O)[C@H]1C(=O)OC
- O2 [dioxygen]: CHEBI:15379; formula O2, charge 0; SMILES O=O
- aclacinomycin Y [aclacinomycin Y zwitterion]: CHEBI:77985; formula C42H51NO15, charge 0; SMILES CC[C@@]1(O)C[C@H](O[C@H]2C[C@H]([NH+](C)C)[C@H](O[C@H]3C[C@H](O)[C@H](O[C@H]4C=CC(=O)[C@H](C)O4)[C@H](C)O3)[C@H](C)O2)c2c(cc3c(c2[O-])C(=O)c2c(O)cccc2C3=O)[C@H]1C(=O)OC
- H2O2 [hydrogen peroxide]: CHEBI:16240; formula H2O2, charge 0; SMILES OO
Reaction SMILES (left to right): CC[C@@]1(O)C[C@H](O[C@H]2C[C@H]([NH+](C)C)[C@H](O[C@H]3C[C@H](O)[C@H](O[C@H]4CCC(=O)[C@H](C)O4)[C@H](C)O3)[C@H](C)O2)C2=C(/C=C3/C(=O)C4=C(C(=O)\C3=C/2[O-])C(O)=CC=C4)[C@H]1C(=O)OC.O=O>>CC[C@@]1(O)C[C@H](O[C@H]2C[C@H]([NH+](C)C)[C@H](O[C@H]3C[C@H](O)[C@H](O[C@H]4C=CC(=O)[C@H](C)O4)[C@H](C)O3)[C@H](C)O2)C2=C(/C=C3/C(=O)C4=C(C(=O)\C3=C/2[O-])C(O)=CC=C4)[C@H]1C(=O)OC.[H]OO[H]
Status: approved, chemically balanced.
Cross-references: MetaCyc RXN-14688; KEGG R09335

Enzymes curated in Swiss-Prot (1 proteins, 1 organisms):
- Streptomyces galilaeus: aknOx, Aclacinomycin-N/aclacinomycin-A oxidase (Q0PCD7; experimental; PMID:17395717)

Literature: PMID:17242508, PMID:17395717
